ZNF498: innate immunity interactions
Curated in InnateDB. Organism: Homo sapiens.

- ZSCAN1 interacts with ZNF498 (physical association). anti tag coimmunoprecipitation, epithelial cell, embryonic kidney cell line, PMID 26186194
- ZSCAN20 interacts with ZNF498 (physical association). anti tag coimmunoprecipitation, epithelial cell, embryonic kidney cell line, PMID 26186194